MNXR143222: Mannose inositol P 2 ceramide synthase ceramide 2 24C (yeast specific)

Reaction: 1 2 Diacylglycerol (yeast specific) (MNXM1012) + Mannose inositol P 2 ceramide ceramide 2 26C (yeast specific) (MNXM19194) = Mannose inositol phosphorylceramide ceramide 2 26C (yeast specific) (MNXM12211) + Phosphatidyl 1D myo inositol (yeast specific) (MNXM2273)
Not balanced or not checked.
Compounds:
- 1 2 Diacylglycerol (yeast specific) (MNXM1012; biggM:12dgr_SC)
- Mannose inositol P 2 ceramide ceramide 2 26C (yeast specific) (MNXM19194; biggM:mip2c226_SC)
- Mannose inositol phosphorylceramide ceramide 2 26C (yeast specific) (MNXM12211; biggM:mipc226_SC)
- Phosphatidyl 1D myo inositol (yeast specific) (MNXM2273; biggM:ptd1ino_SC)

The same reaction in each source database:
- BiGG MIP2CS226_SC (Mannose inositol P 2 ceramide synthase ceramide 2 24C (yeast specific)): 0.01 1 2 Diacylglycerol  yeast specific C3540H6644O500 + 0.01 Mannose  inositol P 2 ceramide  ceramide 2  26C   yeast specific C6200H11900N100O2500P200 = 0.01 Mannose inositol phosphorylceramide  ceramide 2  26C   yeast specific C5600H10900N100O1700P100 + 0.01 Phosphatidyl 1D myo inositol  yeast specific C4140H7644O1300P100
